# Benzo[a]pyrene-cis-9,10-dihydrodiol + NAD+ <=> 9,10-Dihydroxybenzo[a]pyrene + NADH + H+
KEGG reaction R09183

Equation
Benzo[a]pyrene-cis-9,10-dihydrodiol + NAD+ <=> 9,10-Dihydroxybenzo[a]pyrene + NADH + H+

Compounds
NAD+ (C00003, C21H28N7O14P2)
NADH (C00004, C21H29N7O14P2)
H+ (C00080, H)
Benzo[a]pyrene-cis-9,10-dihydrodiol (C18276, C20H14O2)
9,10-Dihydroxybenzo[a]pyrene (C18278, C20H12O2)

Substrate-product pairs
NAD+ / NADH (RC00001)
Benzo[a]pyrene-cis-9,10-dihydrodiol / 9,10-Dihydroxybenzo[a]pyrene (RC00891)

Pathways
Polycyclic aromatic hydrocarbon degradation (map00624)
Microbial metabolism in diverse environments (map01120)

Enzymes
cis-1,2-dihydro-1,2-dihydroxynaphthalene dehydrogenase (EC 1.3.1.29)

Orthologs
cis-1,2-dihydro-1,2-dihydroxynaphthalene/dibenzothiophene dihydrodiol dehydrogenase (nahB, doxE, K14582)

Comment
benzo[a]pyrene-cis-9,10-dihydrodiol:NAD+ 9,10-oxidoreductase
